Curated chemical-gene interactions, Comparative Toxicogenomics Database
Organism: Gallus gallus

Interactions in context:
- the compound inhibits the reaction [Staurosporine results in increased activity of CASP3 protein] (PMID 14642398)

Effects on cell and tissue processes:
- the compound inhibits the reaction [Staurosporine results in increased positive regulation of apoptotic DNA fragmentation], in Retinal Neurons, Cells, Cultured (PMID 14642398)
- the compound inhibits the reaction [Staurosporine results in increased positive regulation of cytosolic calcium ion concentration], in Retinal Neurons, Cells, Cultured (PMID 14642398)
- the compound inhibits the reaction [Staurosporine results in increased positive regulation of reactive oxygen species biosynthetic process], in Retinal Neurons, Cells, Cultured (PMID 14642398)

Compound: S-ethyl glutathione (MeSH C042431)
